Drug: Astemizole (JAN/USP/INN)
KEGG drug D00234
Also called: Hismanal (TN)

[Properties]
- Formula: C28H31FN4O
- Exact mass: 458.2482
- Mol weight: 458.57

[Efficacy]
- Antiallergic, H1 receptor antagonist

[Targets]
- HRH1

[Pathways of the targets]
- Neuroactive ligand-receptor interaction (hsa04080)
- Inflammatory mediator regulation of TRP channels (hsa04750)

[Metabolism]
- Enzyme: CYP3A

[Interactions]
- Drug interaction

[Class]
- Anti-allergic agent
- DG01557  Histamine receptor antagonist
- DG01482  Histamine receptor H1 antagonist
- Metabolizing enzyme substrate
- DG01633  CYP3A/CYP3A4 substrate

[Classification]
- Anatomical Therapeutic Chemical (ATC) classification > R RESPIRATORY SYSTEM > R06 ANTIHISTAMINES FOR SYSTEMIC USE > R06A ANTIHISTAMINES FOR SYSTEMIC USE > R06AX Other antihistamines for systemic use > R06AX11 Astemizole
- Drug groups > Anti-allergic agent > DG01557  Histamine receptor antagonist > DG01482  Histamine receptor H1 antagonist
- Drug groups > Metabolizing enzyme substrate > DG01633  CYP3A/CYP3A4 substrate
- Target-based classification of drugs > G Protein-coupled receptors > Rhodopsin family > Histamine > HRH1
- Drug metabolizing enzymes and transporters [br08309.html] > Drug metabolizing enzymes

[Comment]
- Same as: C06832
- ATC code: R06AX11

[Cross-references]
- CAS: 68844-77-9
- PubChem: 7847301
- ChEBI: 2896
- PDB-CCD: XB7[PDBj]
- LigandBox: D00234
- J-GLOBAL: J18.595G
